Automatic matches of the figure's words to Homo sapiens gene names (unchecked): MICE, PIK3R1, PIK3CA, PIK3CB, PIK3CD, PIK3CG, PIK3R3, PIK3R4, PIK3R5, PIK3R6, PIK3R2, CUX1, SART3, AKT1, AKT2, AKT3, NBEAL2, PAQR3, PSMA1, PSMA2, PSMA3, PSMA4, PSMA5, PSMA6, PSMA7, PSMA8, PSMB1, PSMB10, PSMB2, PSMB3, PSMB4, PSMB5, PSMB6, PSMB7, PSMB8, PSMB9, PSMC1, PSMC2, PSMC3, PSMC4, PSMC5, PSMC6, PSMD1, PSMD10, PSMD11, PSMD12, PSMD13, PSMD14, PSMD2, PSMD3, PSMD4, PSMD5, PSMD6, PSMD7, PSMD8, PSMD9, PSME1, PSME2, PSME3, PSMF1, SEM1, USP5

Caption: Figure
Paper: Gentiopicroside targets PAQR3 to activate the PI3K/AKT signaling pathway and ameliorate disordered glucose and lipid metabolism. Haiming Xiao, et al. Acta Pharm Sin B. 2022 Jun;12(6):2887-2904. PMC9214054, GA1
Pathway figure: Gentiopicroside targets PAQR3 to activate the PI3K/AKT signaling pathway and ameliorate disordered glucose and lipid metabolism
